A glycan

Properties
- Mass: 504.4
- Composition: (Galf)3

The glycan described above: (Galf)3
KEGG glycan G07320

Cross-references
- CCSD
- GlyTouCan: G64466WK
- JCGGDB: JCGG-STR013118
